One subsystem of Casini2022 - Methanothermobacter marburgensis Marburg (BioModels MODEL2211290003), a genome-scale metabolic model of Methanothermobacter marburgensis str. Marburg: 2 reactions and 2 genes.

1. OCD: Ornithine cyclodeaminase, EC 4.3.1.12
   L-Ornithine, (S)-2,5-Diaminopentanoate → Ammonia + L-Proline  (cytosol)
   Genes: ISG34_00400

2. proS: Prolyl-tRNA synthetase, EC 6.1.1.15
   ATP + L-Proline + TRNA(Pro) → AMP + Diphosphate + L-Prolyl-tRNA(Pro) + 2 Intracellular proton, H+_c  (cytosol)
   Genes: ISG34_04900

Genes: ISG34_00400, ISG34_04900

Subsystem: Amino Acids (Proline)